RHEA:73447: acetyl-CoA(in) + AMP(out) = acetyl-CoA(out) + AMP(in)

Participants:
- acetyl-CoA [acetyl-CoA(4−)] (inside): CHEBI:57288; formula C23H34N7O17P3S, charge -4; SMILES CC(=O)SCCNC(=O)CCNC(=O)[C@H](O)C(C)(C)COP(=O)([O-])OP(=O)([O-])OC[C@H]1O[C@@H](n2cnc3c(N)ncnc32)[C@H](O)[C@@H]1OP(=O)([O-])[O-]
- AMP [adenosine 5'-monophosphate(2−)] (outside): CHEBI:456215; formula C10H12N5O7P, charge -2; SMILES Nc1ncnc2c1ncn2[C@@H]1O[C@H](COP(=O)([O-])[O-])[C@@H](O)[C@H]1O
- acetyl-CoA [acetyl-CoA(4−)] (outside): CHEBI:57288; formula C23H34N7O17P3S, charge -4; SMILES CC(=O)SCCNC(=O)CCNC(=O)[C@H](O)C(C)(C)COP(=O)([O-])OP(=O)([O-])OC[C@H]1O[C@@H](n2cnc3c(N)ncnc32)[C@H](O)[C@@H]1OP(=O)([O-])[O-]
- AMP [adenosine 5'-monophosphate(2−)] (inside): CHEBI:456215; formula C10H12N5O7P, charge -2; SMILES Nc1ncnc2c1ncn2[C@@H]1O[C@H](COP(=O)([O-])[O-])[C@@H](O)[C@H]1O
Reaction SMILES (left to right): CC(=O)SCCNC(=O)CCNC(=O)[C@H](O)C(C)(C)COP(=O)([O-])OP(=O)([O-])OC[C@H]1O[C@@H](N2C=NC3=C2N=CN=C3N)[C@H](O)[C@@H]1OP(=O)([O-])[O-].NC1=NC=NC2=C1N=CN2[C@@H]1O[C@H](COP(=O)([O-])[O-])[C@@H](O)[C@H]1O>>CC(=O)SCCNC(=O)CCNC(=O)[C@H](O)C(C)(C)COP(=O)([O-])OP(=O)([O-])OC[C@H]1O[C@@H](N2C=NC3=C2N=CN=C3N)[C@H](O)[C@@H]1OP(=O)([O-])[O-].NC1=NC=NC2=C1N=CN2[C@@H]1O[C@H](COP(=O)([O-])[O-])[C@@H](O)[C@H]1O
Status: approved, transport across a membrane, chemically balanced.
Comment: According to PMID:22185573, it is not clear if the antiporter activity is affected by the membrane potential or by the proton electrochemical gradient.

Enzymes curated in Swiss-Prot (2 proteins, 2 organisms):
- Homo sapiens (Human): SLC25A17, Peroxisomal membrane protein PMP34 (O43808; experimental; PMID:22185573)
- Mus musculus (Mouse): Slc25a17, Peroxisomal membrane protein PMP34 (O70579; by similarity)

Literature: PMID:22185573
